Metabolic pathway for N-glycolyl chondroitin synthesis in E
N-glycolyl chondroitin synthesis using metabolically engineered E. coli. Adeola E. Awofiranye, et al. AMB Express. 2020;10:144. PMC7429809, F5

Metabolic pathway for N-glycolyl chondroitin synthesis in E. coli K4

Possible Homo sapiens genes, matched automatically to the figure's text: PTS, MAP4K3, NAGK, WDTC1, PPL
